dram1 (ZFIN:ZDB-GENE-041010-147)
Organism: Danio rerio
Type: Gene Ontology causal activity model

Annotated activities:
- dram1 acts causally upstream of or within regulation of autophagy [genetic interaction: PMID 24922577]
- dram1 has no recorded molecular function [no data found: GO_REF:0000015]
- dram1 acts causally upstream of or within defense response to bacterium [mutant phenotype: PMID 24922577]
Other statements:
- dram1 (located in lysosome) [direct assay: PMID 24922577]